Organism: Mus musculus

Ligands in cell-cell communication lists:
Cbln1 (Cerebellin-1): listed by ConnectomeDB2025; PMID 22117778
Cbln2 (Cerebellin-2): listed by ConnectomeDB2025; PMID 22117778
Fat1: listed by NicheNet v1; predicted
Fat2 (Protocadherin Fat 2): listed by NicheNet v1; predicted
L-Glutamic acid: listed by MEBOCOST; metabolite receptor; PMID 11568633
Nrxn1+Cbln1: listed by CellChatDB v2; Glutamate signalling; non-protein signaling; PMID 24155668, 14612154

Receptor: Grid2
Protein name: Glutamate receptor ionotropic, delta-2